SynGO synapse annotation of PPP1R9B
Organism: Macaca mulatta
Type: Gene Ontology causal activity model
Rationale: Synaptic Neurabin-2/Spinophilin is detected by immuno-EM in spines {Fig2A and E) as well as proximate glial processes (Fig2C). This is quantified in Fig3, no labelling has been observed in synaptic terminals (in contrast to Neurabin-1). Within the spine, Neurabin-2/Spinophilin is located to the PSD and the area in close proximity of the PSD (fig6, quantification in Fig7 and Fig9).. Experimental description: Macaque monkey: " These experiments were performed on prefrontal cortex (Walker's area 9) obtained from four adult macaque monkeys." M&M text
Gene products: PPP1R9B

Annotated activities:
1. activity of PPP1R9B [electron microscopy, immunodetection assay: PMID 14694533]
   occurs in: postsynaptic density (part of neocortex) [PMID 14694533]